# pleckstrin homology-like domain family B
KEGG ortholog K23794
Symbol: PHLDB

Diseases
- Osteogenesis imperfecta (H00506)

Functional classification
- KEGG Orthology (KO) > Brite Hierarchies > Protein families: signaling and cellular processes > Domain-containing proteins not elsewhere classified
- Domain-containing proteins not elsewhere classified > Pleckstrin homology (PH) domain-containing proteins > Other PH domain-containing proteins

Genes in model organisms
- Homo sapiens (human): PHLDB1, PHLDB3, PHLDB2
- Mus musculus (house mouse): Phldb1, Phldb2, Phldb3
- Drosophila melanogaster (fruit fly): CG5004
- Rattus norvegicus (rat): Phldb1, Phldb3, Phldb2
- Danio rerio (zebrafish): phldb2b, phldb1a, phldb1b, phldb2a

References
- Zhang J et al. Three SNPs in chromosome 11q23.3 are independently associated with systemic lupus erythematosus in Asians. Hum Mol Genet 23:524-33 (2014) doi:10.1093/hmg/ddt424
- Paranavitane V et al. LL5beta is a phosphatidylinositol (3,4,5)-trisphosphate sensor that can bind the cytoskeletal adaptor, gamma-filamin. J Biol Chem 278:1328-35 (2003) doi:10.1074/jbc.M208352200
- Chao T et al. Pleckstrin homology domain-containing protein PHLDB3 supports cancer growth via a negative feedback loop involving p53. Nat Commun 7:13755 (2016) doi:10.1038/ncomms13755
